Reaction: glycerophosphatidylethanolamine (MNXM1364224) + (9E)-tetradecenoic acid (MNXM1364443) = 1-Acyl-sn-glycero-3-phosphoethanolamine (n-C14:1) (MNXM6599) + H2O (WATER)
Mass and charge balanced.
Compounds:
- glycerophosphatidylethanolamine (MNXM1364224; chebi:52330), C5H14NO6P, charge 0, SMILES NCCOP(=O)(O)OCC(O)CO
- (9E)-tetradecenoic acid (MNXM1364443; chebi:131381), C14H26O2, charge 0, SMILES CCCC/C=C/CCCCCCCC(=O)O
- 1-Acyl-sn-glycero-3-phosphoethanolamine (n-C14:1) (MNXM6599; biggM:1agpe141), C19H38NO7P, charge 0, SMILES C=CCCCCCCCCCCCC(=O)OCC(O)COP(=O)([O-])OCC[NH3+]
- H2O (WATER; mnx:WATER), H2O, charge 0, SMILES [H]O[H]

The same reaction in each source database:
- BiGG: Sn-Glycero-3-phosphoethanolamine + H+ + Tetradecenoate (n-C14:1) = 1-Acyl-sn-glycero-3-phosphoethanolamine (n-C14:1) + H2O H2O

Names: Lysophospholipase L1 (2-acylglycerophosphoethanolamine, n-C14:1) (periplasm)

Source identifiers: BiGG LPLIPAL1E141pp
MetaNetX MNXR101150
